Nucleosome occupancy and gametocyte commitment

Organism: Plasmodium falciparum 3D7
Source: Malaria Parasite Metabolic Pathways (MPMP)

Proteins in the map:
- AP2-G2: PF3D7_1408200 (AP2 domain transcription factor AP2-G2)
- AP2-I: PF3D7_1007700 (AP2 domain transcription transcription factor AP2-I)
- AP-G: PF3D7_1222600 (AP2 domain transcription factor AP-G)
- gdv1: PF3D7_0935400 (gametocyte development protein 1)
- H2A: PF3D7_0617800 (histone H2A)
- H2A.Z: PF3D7_0320900
- H2B: PF3D7_1105100 (histone H2B)
- H2B.Z: PF3D7_0714000 (histone H2B variant)
- H3: PF3D7_0610400 (histone H3)
- H4: PF3D7_1105000 (histone H4)
- HD2 (EC 3.5.1.98): PF3D7_1008000 (histone deacetylase 2)
- HP1: PF3D7_1220900 (heterochromatin protein 1)

Category: Genetic Information Processing > Chromosome structure (Mitosis and Chromosome Separation)
